Reaction: L-xylulose 5-phosphate (MNXM1238) + alpha-D-ribofuranose 5-phosphate (MNXM1363910) = D-glyceraldehyde 3-phosphate (MNXM1372045) + 2 H(+) (MNXM1) + D-sedoheptulose 7-phosphate (MNXM733314)
Mass and charge balanced.

The same reaction in each source database:
- ModelSEED: ribose-5-phosphate + L-Xylulose 5-phosphate = Glyceraldehyde3-phosphate + Sedoheptulose7-phosphate

Names: 1TRANSKETO-RXN; Transketolase; reac_36; JM_Cre_89; transketolase
EC numbers: 2.2.1.1 (transketolase)
Source identifiers: ModelSEED rxn30570, ModelSEED rxn33864
MetaNetX MNXR179280
